MNXR152215: murein lytic transglycosylase (murein4p4p) (periplasm)

Reaction: 2 an N-acetyl-D-glucosamine-(anhydrous)-N-acetylmuramoyl-tetrapeptide = peptidoglycan dimer with tetrapeptide stems (meso-diaminopimelate containing)
Not balanced or not checked.
Compounds:
- an N-acetyl-D-glucosamine-(anhydrous)-N-acetylmuramoyl-tetrapeptide (MNXM739016; metacycM:CPD0-2292), C36H57N7O18*, charge -1, SMILES [*]C([NH3+])CCC[C@H](NC(=O)CC[C@@H](NC(=O)[C@H](C)NC(=O)[C@@H](C)O[C@H]1[C@H](O[C@@H]2O[C@H](CO)[C@@H](O)[C@H](O)[C@H]2NC(C)=O)C2COC(O2)[C@@H]1NC(C)=O)C(=O)[O-])C(=O)N[C@H](C)C(=O)[O-]
- peptidoglycan dimer with tetrapeptide stems (meso-diaminopimelate containing) (MNXM741017; metacycM:CPD0-2269), C74H116N14O41, charge -4, SMILES CC(=O)N[C@@H]1[C@@H](O[C@H](C)C(=O)N[C@@H](C)C(=O)N[C@H](CCC(=O)N[C@@H](CCC[C@@H]([NH3+])C(=O)[O-])C(=O)N[C@H](C)C(=O)[O-])C(=O)[O-])[C@H](O[C@@H]2O[C@H](CO)[C@@H](OC3O[C@H](CO)[C@@H](O[C@@H]4O[C@H](CO)[C@@H](O)[C@H](O)[C@H]4NC(C)=O)[C@H](O[C@H](C)C(=O)N[C@@H](C)C(=O)N[C@H](CCC(=O)N[C@@H](CCC[C@@H]([NH3+])C(=O)[O-])C(=O)N[C@H](C)C(=O)[O-])C(=O)[O-])[C@H]3NC(C)=O)[C@H](O)[C@H]2NC(C)=O)[C@@H](CO)O[C@@H]1O

The same reaction in each source database:
- ModelSEED rxn08937 (murein lytic transglycosylase (murein4p4p) (periplasm); MLTGY1pp; murein lytic transglycosylase (murein4p4p)): two linked disacharide tetrapeptide murein units (uncrosslinked, middle of chain) = 2 N-Acetyl-D-glucosamine(anhydrous)N-Acetylmuramyl-tetrapeptide
